Reaction: D-glyceraldehyde (MNXM435) [side 1] = D-glyceraldehyde (MNXM435) [side 2]
Mass and charge balanced. Transport between compartments.

The same reaction in each source database:
- BiGG: D-Glyceraldehyde [model boundary] = D-Glyceraldehyde [extracellular]
- BiGG: D-Glyceraldehyde [cytosol] = D-Glyceraldehyde [extracellular]
- BiGG: D-Glyceraldehyde [periplasm] = D-Glyceraldehyde [extracellular]
- BiGG: D-Glyceraldehyde [cytosol] = D-Glyceraldehyde [periplasm]
- ModelSEED: D-Glyceraldehyde [inside] = D-Glyceraldehyde [outside]
- ModelSEED: D-Glyceraldehyde [outside] = D-Glyceraldehyde [inside]

Names: D-Glyceraldehyde exchange; Glyceraldehyde facilitated diffusion; Glyceraldehyde transport via diffusion (extracellular to periplasm); Glyceraldehyde facilitated diffusion (periplasm); GLYALDtex; Glyceraldehyde transport via diffusion; GLYALDtpp; RXN0-1683.ce.maizeexp.GLYCERALD_GLYCERALD; TRANS-RXNBWI-115506.cd.maizeexp.GLYCERALD_GLYCERALD

Source identifiers: BiGG EX_glyald_e, BiGG GLYALDt, BiGG GLYALDtex, BiGG GLYALDtpp, ModelSEED rxn08635, ModelSEED rxn08636, ModelSEED rxn10164, ModelSEED rxn38744
MetaNetX MNXR100311
